Tetracenomycin B3 <=> Tetracenomycin E
KEGG reaction R06702

Equation:
Tetracenomycin B3 <=> Tetracenomycin E

Compounds:
- Tetracenomycin B3 (C12369, C21H14O8)
- Tetracenomycin E (C12370, C22H16O8)

Substrate-product pairs:
- Tetracenomycin B3 / Tetracenomycin E (RC00392)

Pathways:
- Biosynthesis of type II polyketide products (map01057)
- Metabolic pathways (map01100)
- Biosynthesis of secondary metabolites (map01110)

Modules:
- Tetracenomycin C/8-demethyltetracenomycin C biosynthesis, tetracenomycin F2 => tetracenomycin C/8-demethyltetracenomycin C (M00783)

Orthologs:
- 8-O-methyltransferase (tcmO, K15970)

Comment:
- 8-o-methyltransferase, tcmO
